MIBiG BGC0000759: diutan polysaccharide

Organism: Sphingomonas sp. ATCC 53159 (NCBI taxon 194870)
Biosynthetic class: saccharide
Locus: EU026118.1
Annotation: completeness unknown, quality questionable.

Compounds
- diutan polysaccharide: bioactivity: exopolysaccharide

Genes, in cluster order
- dpsS (ABW74878.1; 350 aa, + strand): putative repeat unit transporter. predicted role: biosynthetic, additional; domains Polysacc_synt
- dpsG (ABW74879.1; 541 aa, - strand): putative diutan polysaccharide polymerase. predicted role: biosynthetic, additional; domains Wzy_C
- dpsR (ABW74880.1; 665 aa, - strand): putative diutan polysaccharide lyase
- dpsQ (ABW74881.1; 312 aa, + strand): rhamnosyl transferase. predicted role: biosynthetic, additional; domains Glycos_transf_2
- dpsI (ABW74882.1; 290 aa, - strand): conserved hypothetical protein
- dpsK (ABW74883.1; 348 aa, + strand): beta-1,4-glucuronosyl transferase. predicted role: biosynthetic, additional; domain order PKS_Docking_Cterm
- dpsL (ABW74884.1; 288 aa, + strand): glucosyl transferase. predicted role: biosynthetic, additional; domains Glycos_transf_2
- dpsJ (ABW74885.1; 462 aa, - strand): conserved hypothetical protein
- dpsF (ABW74886.1; 432 aa, + strand): polysaccharide synthesis protein
- dpsD (ABW74887.1; 305 aa, + strand): diutan polysaccharide export protein. predicted role: transport; domains Poly_export
- dpsC (ABW74888.1; 448 aa, + strand): diutan polysaccharide export protein. predicted role: biosynthetic, additional
- dpsE (ABW74889.1; 235 aa, + strand): diutan polysaccharide export protein. predicted role: biosynthetic, additional
- dpsM (ABW74890.1; 293 aa, + strand): membrane protein
- dpsN (ABW74891.1; 232 aa, + strand): diutan capsular polysaccharide attachment protein
- atrD (ABW74892.1; 464 aa, - strand): secretion protein. predicted role: transport
- atrB (ABW74893.1; 728 aa, - strand): ABC transporter. predicted role: transport; domains Peptidase_C39
- dpsB (ABW74894.1; 470 aa, + strand): glucosyl-isoprenylphosphate transferase. predicted role: biosynthetic, additional; domains Bac_transf
- rmlA (ABW74895.1; 292 aa, + strand): glucose-1-phosphate thymidylyltransferase. predicted role: biosynthetic, additional; domains NTP_transf_3
- rmlC (ABW74896.1; 188 aa, + strand): dTDP-6-deoxy-D-glucose-3,5-epimerase. predicted role: biosynthetic, additional; domains dTDP_sugar_isom
- rmlB (ABW74897.1; 353 aa, + strand): dTDP-D-glucose-4,6-dehydratase. predicted role: biosynthetic, additional; domain order NAD_binding_4
- rmlD (ABW74898.1; 288 aa, + strand): dTDP-6-deoxy-L-mannose-dehydrogenase. predicted role: biosynthetic, additional; domains RmlD_sub_bind, Polysacc_synt_2
- urf31.4 (ABW74899.1; 278 aa, - strand): hypothetical protein
- urf31 (ABW74900.1; 271 aa, - strand): putative glycosyl transferase
- urf34 (ABW74901.1; 310 aa, + strand): membrane transport protein. predicted role: transport

References: PMID 18210176